EC 1.14.14.11: styrene monooxygenase (BRENDA) (part 2 of 2)
Reaction: Styrene + FADH2 + O2 = (S)-2-phenyloxirane + FAD + H2O

Kuhn, D.; Buehler, B.; Schmid, A. Production host selection for asymmetric styrene epoxidation: Escherichia coli vs. solvent-tolerant Pseudomonas (2012), J. Ind. Microbiol. Biotechnol., 39, 1125-1133.
Organisms: Escherichia coli, Escherichia coli JM101, Pseudomonas sp., Pseudomonas sp. VLB120
Natural substrates and products: the enzyme is not able to convert styrene oxide [Escherichia coli, Pseudomonas sp., Escherichia coli JM101, Pseudomonas sp. VLB120]; styrene + FADH2 + O2 -> (S)-styrene oxide + FAD + H2O [Escherichia coli, Pseudomonas sp., Escherichia coli JM101, Pseudomonas sp. VLB120]
Cofactors: FADH2 [Escherichia coli, Pseudomonas sp.]
Names used: StyA [Escherichia coli, Pseudomonas sp.]

Riedel, A.; Heine, T.; Westphal, A.H.; Conrad, C.; Rathsack, P.; van Berkel, W.J.; Tischler, D. Catalytic and hydrodynamic properties of styrene monooxygenases from Rhodococcus opacus 1CP are modulated by cofactor binding (2015), AMB Express, 5, 112 .
Organisms: Rhodococcus opacus, Rhodococcus opacus 1CP
Protein: A0A076JVU4, styA1 (C7ACG0), styA2B (C7ACG1) (A0A076JVU4: styrene monooxygenase StyA; styA1 (C7ACG0), styA2B (C7ACG1): i.e. oxygenase components StyA1 and StyA2B) [Rhodococcus opacus, Rhodococcus opacus 1CP]
Substrates and products: phenyl vinyl sulfide + FADH2 + O2 -> (S)-phenyl vinyl sulfoxide + FAD + H2O [Rhodococcus opacus, Rhodococcus opacus 1CP]; styrene + FADH2 + O2 -> (S)-styrene oxide + FAD + H2O [Rhodococcus opacus, Rhodococcus opacus 1CP]
Cofactors: FAD (incorporation of reduced FAD into StyA enzymes is attended with significant conformational rearrangements) [Rhodococcus opacus]
Specific activity: 0.081 µmol/min/mg (substrate styrene, presence of FAD reductase StyB originated from Pseudomonas fluorescens ST, pH 7.5, 30°C) [Rhodococcus opacus]; 0.087 µmol/min/mg (substrate styrene, presence of FAD reductase StyB originated from Pseudomonas fluorescens ST, pH 7.5, 30°C) [Rhodococcus opacus]; 0.12 µmol/min/mg (substrate styrene, presence of FAD reductase StyB originated from Pseudomonas fluorescens ST, pH 7.5, 30°C) [Rhodococcus opacus]
Subunits: dimer (enzyme is active as a heterodimer with flavin oxidoreductase StyB. 1 * 46580, StyA, plus 1 * 19053, StyB, calculated, 1 * 50000, StyA plus 1 * 21500, StyB, SDS-PAGE of recombinant His-tagged proteins) [Rhodococcus opacus]
Molecular weight: isoform StyA2B constitutes dimers under reduced conditions [Rhodococcus opacus]; StyA1 is a dimer in its active form, gel filtration [Rhodococcus opacus]
Cloning: expression in Escherichia coli [Rhodococcus opacus]
Names used: StyA [Rhodococcus opacus]; StyA2B [Rhodococcus opacus]

Heine, T.; Tucker, K.; Okonkwo, N.; Assefa, B.; Conrad, C.; Scholtissek, A.; Schloemann, M.; Gassner, G.; Tischler, D. Engineering styrene monooxygenase for biocatalysis reductase-epoxidase fusion proteins (2017), Appl. Biochem. Biotechnol., 181, 1590-1610 .
Organisms: Rhodococcus opacus
Protein: A0A076JVU4 (isoform StyA)
Substrates and products: 1-methylindole + FADH2 + O2 -> 1-methyl-1,2-dihydro-3H-indol-3-one + FAD + H2O; 1-methylindole-5-carboxylate + FADH2 + O2 -> 1-methyl-3-oxo-2,3-dihydro-1H-indole-5-carboxylic acid + FAD + H2O; 4-methoxyindole + FADH2 + O2 -> 4-methoxy-1,2-dihydro-3H-indol-3-one + FAD + H2O; 5-methoxyindole + FADH2 + O2 -> 5-methoxy-1,2-dihydro-3H-indol-3-one + FAD + H2O; 6-bromoindole + FADH2 + O2 -> 6-bromo-1,2-dihydro-3H-indol-3-one + FAD + H2O; 6-chloroindole + FADH2 + O2 -> 6-chloro-1,2-dihydro-3H-indol-3-one + FAD + H2O; 6-methoxyindole + FADH2 + O2 -> 6-methoxy-1,2-dihydro-3H-indol-3-one + FAD + H2O; 7-azaindole + FADH2 + O2 -> 1,2-dihydro-3H-pyrrolo[2,3-b]pyridin-3-one + FAD + H2O; 7-methoxyindole + FADH2 + O2 -> 7-methoxy-1,2-dihydro-3H-indol-3-one + FAD + H2O; indole + FADH2 + O2 -> 1,2-dihydro-3H-indol-3-one + FAD + H2O
Cofactors: FAD
Function: physiological function (the FAD-to-FAD hydride transfer of the reductase StyB has a rate constant of about 8 per s. This step is rate limiting in the styrene epoxidation reaction and helps to ensure that flavin reduction and styrene epoxidation reactions proceed without wasteful side reactions)
Variants: construcution of fusion proteins that join the C-terminus of the epoxidase StyA to the N-terminus of FAD reductase StyB through a linker peptide and application in the synthesis of of a broad range of substituted indoles to indigoid chromophores. The fusion proteins are self-regulated and couple efficiently NADH oxidation to styrene epoxidation
Application: synthesis (construcution of fusion proteins that join the C-terminus of the epoxidase StyA to the N-terminus of FAD reductase StyB through a linker peptide and application in the synthesis of of a broad range of substituted indoles to indigoid chromophores. The fusion proteins are self-regulated and couple efficiently NADH oxidation to styrene epoxidation)

Toda, H.; Ohuchi, T.; Imae, R.; Itoh, N. Microbial production of aliphatic (S)-epoxyalkanes by using Rhodococcus sp. strain ST-10 styrene monooxygenase expressed in organic-solvent-tolerant Kocuria rhizophila DC2201 (2015), Appl. Environ. Microbiol., 81, 1919-1925 .
Organisms: Rhodococcus sp. ST-10
Protein: styA (G3XEX2)
Substrates and products: 2-methylhex-1-ene + FADH2 + O2 -> (S)-1,2-epoxy-2-methylhexane + FAD + H2O; 6-bromohex-1-ene + FADH2 + O2 -> (S)-1,2-epoxy-6-bromohexane + FAD + H2O; 6-chlorohex-1-ene + FADH2 + O2 -> (S)-1,2-epoxy-6-chlorohexane + FAD + H2O; hept-1-ene + FADH2 + O2 -> (S)-1,2-epoxy-2-methylhexane + FAD + H2O; upon reaction in an organic solvent-water biphasic reaction system, the highest production level (246.5 mM) is achieved for 6-chloro-1-hexene, followed by styrene, 6-bromo-1-hexene, 2-methyl-1-hexene, 1-heptene, and 5-hexenenitrile in decreasing order; styrene + FADH2 + O2 -> (S)-styrene oxide + FAD + H2O
Organic solvents: for epoxyalkane production in a biophasic system, di-n-octyl phthalate and bis(2-ethylhexyl)phthalate are the best solvents. Phthalate esters, except methyl phthalate, produce higher levels of (S)-1,2-epoxyheptane than medium- or long-chain (C10 to C18) alkanes
Cloning: expression in Kocuria rhizophila DC2201
Application: synthesis (in an organic solvent-water biphasic reaction system, recombinant enzyme enantioselectively converts linear terminal alkenes to their corresponding (S)-epoxyalkanes using glucose and molecular oxygen. When 1-heptene and 6-chloro-1-hexene are used as substrates (400 mM) under optimized conditions, 88.3mM (S)-1,2-epoxyheptane and 246.5mM (S)-1,2-epoxy-6-chlorohexane, respectively, accumulate in the organic phase with good enantiomeric excess (84.2% and 95.5%, respectively))
Names used: StyA

Cheng, L.; Yin, S.; Chen, M.; Sun, B.; Hao, S.; Wang, C. Enhancing indigo production by over-expression of the styrene monooxygenase in Pseudomonas putida (2016), Curr. Microbiol., 73, 248-254 .
Organisms: Pseudomonas putida
Protein: Q0H7E8, Q0H7E7 (Q0H7E8 i.e oxygenase StyA, Q0H7E7 i.e. FAD reductase StyB)
Application: synthesis (overexpression of StyA and StyB significantly enhances the indigo production, reaching 52.13 mg/L after 24 h. Overexpression of oxide isomerase gene styC does not increase indigo yield)